Molecular mechanisms involved in inflammasome activation
The Multifaceted Roles of Pyroptotic Cell Death Pathways in Cancer. Man Wang, et al. Cancers (Basel). 2019 Sep;11(9):1313. PMC6770479, Figure 1

Molecular mechanisms involved in inflammasome activation. Activation of the canonical inflammasomes usually requires two steps. As the first priming step, PAMPs or DAMPs combine with TLRs on the plasma membrane to trigger NF-ĸB-dependent transcription of inflammasome components and their downstream targets, including NLRP3, pro-IL-1β and pro-IL-18. The second step involves the recognition of PAMPs or DAMPs by the inflammasome sensors AIM2, pyrin, NLRC4, NLRP1 and NLRP3. These sensors recruit the adaptor protein ASC and procaspase-1 to form diverse inflammasomes. Once assembled, the inflammasomes act as activating platforms for procaspase-1. Catalytically active caspase-1 converts the inactive pro-IL-1β and pro-IL-18 into their biologically active forms (IL-1β and IL-18). On the other hand, caspase-1 cleaves GSDMD to release an N-terminal pore-forming domain (GSDMD-NT), which migrates toward the plasma membrane and forms membrane pores. The pores facilitate the release of the active IL-1β and IL-18 into the extracellular environment. In addition, caspase-1 activation leads to the cleavage of chromosomal DNA by nuclease activity. The non-canonical inflammasome pathway is specifically activated by Gram-negative bacteria. IFN-γ-induced GBP causes the lysis of Gram-negative bacteria-containing vacuoles, allowing the release of LPS into the cytoplasm. Intracellular bacterial LPS can directly activate caspase-4 and -5 in humans and caspase-11 in mice. These caspases cleave GSDMD to drive pyroptotic cell death. GSDMD-NT activates the NLRP3 inflammasome to promote caspase-1-dependent cytokine maturation. TLR, toll-like receptor; PAMPs, pathogen-associated molecular patterns; DAMPs, damage-associated molecular patterns; IFN-γ, interferon-γ; IFNR, interferon receptor; NF-ĸB, nuclear factor-ĸB; GBP, guanylate-binding protein; ASC, apoptosis-associated speck-like protein containing a caspase recruitment domain; LPS, lipopolysaccharide; GSDMD, gasdermin D; GSDMD-NT, the N-terminal fragment of GSDMD; IL-1β, interleukin-1β; IL-18, interleukin-18.

Candidate Homo sapiens genes, from OCR of the figure and alias matching: IFNR, NLRP3, AIM2, NLRC4, NLRP1, GSDMD, IL16
